TRNA-queuosine biosynthesis in Ruminiclostridium cellulolyticum (strain ATCC 35319 / DSM 5812 / JCM 6584 / H10) (Clostridium cellulolyticum)

Class: tRNA modification

Member: Queuine tRNA-ribosyltransferase, gene tgt (Ccel_0530), UniProt B8I6M0, EC 2.4.2.29
  7-aminomethyl-7-carbaguanine + guanosine(34) in tRNA = 7-aminomethyl-7-carbaguanosine(34) in tRNA + guanine [RHEA:24104]
  Cofactors: Zn(2+)
  Evidence for the pathway: by sequence model
